Pathway figure: Influence of lipid mediators on ER stress-dependent pathway.Disorders in synthesis or action of exogenous factors, like lipid mediators (black) may lead to the generation and accumulation of abnormal proteins (AP)
Paper: Involvement of Metabolic Lipid Mediators in the Regulation of Apoptosis. Piotr Wójcik, et al. Biomolecules. 2020 Mar;10(3):402. PMC7175142, F4
Candidate Homo sapiens genes, from OCR of the figure and alias matching: ATF6, XBP1, BCL2, BID

Caption: Influence of lipid mediators on ER stress-dependent pathway.Disorders in synthesis or action of exogenous factors, like lipid mediators (black) may lead to the generation and accumulation of abnormal proteins (AP). In consequence these proteins induce endoplasmic reticulum stress and activation of pro-apoptotic factors (red font). Moreover, ER stress leads to activation of mitochondrial pathway (yellow). On the other hand, during endoplasmic reticulum stress also some cytoprotective mechanisms are activated (green font).
